# The 4 TMS Multidrug Endosomal Transporter (MET) Family (TC 2.A.74)

Transporter Classification Database family. Class 2: Electrochemical Potential-driven Transporters; subclass 2.A: Porters (uniporters, symporters, antiporters).

The 4 TMS Multidrug Endosomal Transporter (MET) Family

The proteins of the MET family have been sequenced and characterized from mouse and humans. The two orthologues from mouse and man have the same length and sequence, but these two organisms have paralogues of dissimilar sequence. Some are upregulated in cancer cells (Shao et al. 2003). Distant homologues are present in C. elegans, D. melanogaster and Schistosoma mansoni. Most of these proteins are of 233-262 amino acyl residues in length and exhibit 4 TMSs. However, the Drosophilia protein is much larger (749 aas), and the region of sequence similarity encompasses residues 447-606. The homologue in S. mansoni (AF051138; 281aas) is called the trispanning orphan receptor, TorE. The two functionally characterized human and mouse orthologues are located in late endosomal, golgi and/or lysosomal membranes (Adra et al. 1996). Their transcripts are expressed in most if not all tissues and cell types. The C-termini of these proteins possess hydrophilic domains containing several tyrosine-based sorting motifs YXXHy, where Hy represents a bulky hydrophobic residue. This sequence directs proteins to intracellular compartments in eukaryotes. Substrates of the mouse MET (also called 'mouse transporter protein,' MTP) include thymidine, both nucleoside and nucleobase analogues, antibiotics, anthracyclines, ionophores and steroid hormones (Hogue et al. 1999). MET transporters may be involved in the subcellular compartmentation of steroid hormones and other compounds (Li et al. 2010).

Drug sensitivity by mouse MET is regulated by compounds that inhibit lysosomal function, interface with intracellular cholesterol transport, or modulate the multidrug resistance phenotype of mammalian cells (Li et al. 2010). Thus, MET family members may compartmentalize diverse hydrophobic molecules, thereby affecting cellular drug sensitivity, nucleoside/nucleobase availability and steroid hormone responses. At least one member of the family (LAPTM4B; 2.A.74.1.3) may also catalyze or promote catalysis of llipid flipping from one lieaflet to the other leaflet of a bilayer (Blom et al. 2015).

A related protein is the retinoic acid-inducible E3 protein associated with liposomes of lymphoid and myeloid tissues of the mouse (Adra et al. 1996). The E3 protein consists of 261 amino acid and exhibits 5 putative TMSs. Both MTP and the E3 protein have human homologues. Several INT family paralogues are found in the completely sequenced genome of C. elegans. The mode of transport and energy coupling mechanism, if any, have not been investigated, but a proton antiport mechanism is inferred.

The generalized transport reaction catalyzed by MTP is presumed to be:

nucleoside or hydrophobic compound (cytoplasm) + nH+ (lysosomal or endosomal lumen) ⇌ nucleoside or hydrophobic compound (lysosomal or endosomal lumen) + nH+ (cytoplasm)